Pathway figure: THC-induced neurotoxicity Via MCU
Paper: Mitochondrial Calcium Uniporter (MCU)-Mediated Calcium Overload in Psychoactive Drug Neurotoxicity: From Pathogenesis to Therapeutic Targets. Xinyan Yang, et al. Int J Mol Sci. 2025 May;26(10). PMC12111645, F7
Candidate Homo sapiens genes, from OCR of the figure and alias matching: MICU2, SLC25A25, SLC25A23, MCU, MROS

Caption: Mechanism of THC-induced neurotoxicity Via MCU. The psychoactive compound THC in cannabis binds to the cannabinoid receptor CB1, activating the PI3K-AKT pathway, which phosphorylates MICU1 on MCU, leading to MCU channel opening and Ca2+ influx into the IMM. This results in mitochondrial Ca2+ overload, oxidative stress, mPTP opening, Cyt c release, and apoptosis, contributing to THC-induced neurotoxicity. The red arrow represents an increase
